Relations of Homo sapiens SDC4 in Comparative Toxicogenomics Database, through Pathway Commons
Gene-to-gene relations here were derived automatically, often by joining two papers through a shared chemical. They need not mean that one gene acts on the other.

SDC4 has its expression controlled by ESR2 [PMID 20404318]; INS [PMID 28628672]; NAT10 [PMID 35877022]; NOG [PMID 27188386].
SDC4 has its state changed by IFNG; TNF.
SDC4 is affected by 17beta-estradiol [PMID 20404318, 23019147]; 3-isobutyl-1-methyl-7H-xanthine [PMID 28628672]; 4,4'-sulfonyldiphenol [PMID 28628672]; 5-aza-2'-deoxycytidine [PMID 19151715]; Apratastat [PMID 19875451]; Arsenic [PMID 35994080]; Arsenic Trioxide [PMID 15761015]; Lactic Acid [PMID 30851411]; Licochalcone B [PMID 33647349]; N(alpha)-methyl-L-tryptophan [PMID 31054353]; S-(1,2-dichlorovinyl)-L-cysteine [PMID 35811015]; Zinc deficiency [PMID 18593933]; acetylsalicylic acid [PMID 15928584]; aflatoxin B1 [PMID 27153756]; all-trans-retinoic acid [PMID 31600526]; atrazine [PMID 18585445, 22378314, 25929836]; benzo[a]pyrene [PMID 27901495]; benzo[a]pyrene diol epoxide I [PMID 19150397]; bis(2-ethylhexyl) phthalate [PMID 31163220]; bisphenol A [PMID 21786754, 30903817]; bleomycin A5 [PMID 21040473]; butanal [PMID 26079696]; caffeine [PMID 35688186]; cisplatin [PMID 24280081, 27392435]; copper(II) sulfate [PMID 19549813].
SDC4 is affected by cyclosporin A [PMID 20106945, 25562108]; cytarabine [PMID 21198554]; dexamethasone [PMID 28628672]; dorsomorphin [PMID 27188386]; heparin [PMID 26476401]; hydrogen peroxide [PMID 18687144]; hydroquinone O-beta-D-glucopyranoside [PMID 17103032]; indometacin [PMID 28628672]; irinotecan [PMID 15956246]; kojic acid [PMID 16595896]; lead(0) [PMID 19921347]; leflunomide [PMID 28988120]; lipopolysaccharide [PMID 35811015]; methylarsonous acid [PMID 23487506]; methylmercury chloride [PMID 23179753]; nickel atom [PMID 23195993]; nickel dichloride [PMID 17312168]; nickel sulfate [PMID 18651567]; panobinostat [PMID 26272509, 27188386]; paracetamol [PMID 21420995, 26690555, 32479839, 33387578]; phenylmercury acetate [PMID 26272509, 27188386]; phorbol 13-acetate 12-myristate [PMID 19875451]; progesterone [PMID 20864642]; quercetin [PMID 21632981]; ribonucleotide.
SDC4 is affected by sodium arsenite [PMID 30528433]; sunitinib [PMID 31533062]; temozolomide [PMID 31758290]; trichostatin A [PMID 24935251, 26272509, 27188386]; tris(2-butoxyethyl) phosphate [PMID 29024780]; tunicamycin [PMID 33545341]; urethane [PMID 28818685]; valproic acid [PMID 23527032, 28001369]; zoledronic acid [PMID 24714768, 28871336].